Curated chemical-gene interactions, Comparative Toxicogenomics Database
Organism: Argopecten purpuratus

The compound results in decreased expression of mRNA:
- EEF1ALPHA1, HSP70, ND2, RPL18, RPS15, RPS3A (PMID 19406218)

The compound affects the expression of mRNA:
- IGF1, MYCBP2 (PMID 19406218)

Compound: cupric chloride (MeSH C029892)
